Arsonoacetate degradation pathway (EAWAG Biocatalysis/Biodegradation Database)

Organoarsenicals can be used in agricultural applications as animal feed additives, cotton defoliants and post-emergence grass herbicides. Extensive research has been undertaken on the mechanism and extent of arsenic bioalkylation. However, still not much is known on the environmental fate of organoarsenicals. Quinn and McMullan (1995) found that strain ASV2, a Gram-negative bacterium isolated from activated sludge, can utilize arsonoacetate as sole carbon and energy source. This is the first report of a microorganism capable of utilizing a compound containing the carbon-arsenic bonds. In the cells of ASV2, arsonoacetate is degraded into arsenite and acetate in C-As bond cleavage reaction. Since arsenite is more toxic than arsenate, it is oxidized to arsenate by arsenite oxidase as an effective means of detoxification. By contrast, some bacteria, such as Escherichia coli and Staphylococcus aureus, are able to reduce arsenate to arsenite. This reaction is catalyzed by arsenate reductase, an enzyme encoded in plasmids in those bacterial cells.
Organisms known to start this pathway: Escherichia coli; Staphylococcus aureus.

Reactions in order from the starting compound:
1. no enzyme named: Arsonoacetate (O[As](O)(=O)CC([O-])=O) + 2H+ + 2e- => Acetate (CC([O-])=O) + Arsenite (O[As](O)O) + H2O; reference: Quinn JP, McMullan G. Microbiology (1995) 141 ( Pt 3): 721-5.
2. arsenite oxidase (EC 1.20.9.1): Arsenite (O[As](O)O) + H2O + 2 oxidized azurin => Arsenate (O[As](O)([O-])=O) + 2H+ + 2 reduced azurin; reference: Anderson GL, Williams J, Hille R. J Biol Chem (1992) 267(33): 23674-82.
3. arsenate reductase (EC 1.20.4.1): Arsenate (O[As](O)([O-])=O) + glutaredoxin => Arsenite (O[As](O)O) + glutaredoxin disulfide + H2O; reference: Gladysheva TB, Oden KL, Rosen BP. Biochemistry (1994) 33(23): 7288-93.

Text map:
             Arsonoacetate
                   |
                   |
                   | A
                   |
                   |
                   v
       Arsenite    +    Acetate
          |^               |
          ||               |
 arsenite || arsenate      |
  oxidase || reductase     |
          ||               |
          v|               v
       Arsenate       Intermediary
       E. coli         Metabolism
      S. aureus          (KEGG)